MYSM1: innate immunity interactions
Curated in InnateDB. Organism: Homo sapiens.

Deubiquitination reaction involving MYSM1 and HIST2H2AC (deubiquitination reaction; MYSM1 as enzyme, HIST2H2AC as enzyme target). enzymatic study, epithelial cell, embryonic kidney cell line, PMID 17707232
EEF1A1 interacts with MYSM1 (physical association). pull down, epithelial cell, embryonic kidney cell line, PMID 17707232; affinity chromatography technology, PMID 17707232
KAT2B interacts with MYSM1 (physical association). pull down, epithelial cell, embryonic kidney cell line, PMID 17707232; anti tag coimmunoprecipitation, epithelial cell, embryonic kidney cell line, PMID 17707232; affinity chromatography technology, PMID 17707232
KLK3 interacts with MYSM1 (physical association; KLK3 dna). chromatin immunoprecipitation assay, epithelial cell, prostate cancer cell line, PMID 17707232
MYSM1 interacts with HIST2H2AC (physical association). anti tag coimmunoprecipitation, epithelial cell, embryonic kidney cell line, PMID 17707232; affinity chromatography technology, PMID 17707232
MYSM1 interacts with HIST3H2BB (physical association). anti tag coimmunoprecipitation, epithelial cell, embryonic kidney cell line, PMID 17707232
MYSM1 interacts with HNRNPH1 (physical association). pull down, epithelial cell, embryonic kidney cell line, PMID 17707232; anti tag coimmunoprecipitation, epithelial cell, embryonic kidney cell line, PMID 17707232; affinity chromatography technology, PMID 17707232
MYSM1 interacts with HSPA1A (physical association). pull down, epithelial cell, embryonic kidney cell line, PMID 17707232; affinity chromatography technology, PMID 17707232
MYSM1 interacts with KIF11 (physical association). pull down, epithelial cell, embryonic kidney cell line, PMID 17707232; anti tag coimmunoprecipitation, epithelial cell, embryonic kidney cell line, PMID 17707232; affinity chromatography technology, PMID 17707232
MYSM1 interacts with PRMT5 (physical association). pull down, epithelial cell, embryonic kidney cell line, PMID 17707232; affinity chromatography technology, PMID 17707232
MYSM1 interacts with RBM10 (physical association). pull down, epithelial cell, embryonic kidney cell line, PMID 17707232; affinity chromatography technology, PMID 17707232
MYSM1 interacts with WDR77 (physical association). pull down, epithelial cell, embryonic kidney cell line, PMID 17707232; affinity chromatography technology, PMID 17707232
STK38 interacts with MYSM1 (physical association). pull down, epithelial cell, embryonic kidney cell line, PMID 17707232; affinity chromatography technology, PMID 17707232
TUBB interacts with MYSM1 (physical association). pull down, epithelial cell, embryonic kidney cell line, PMID 17707232